A KEGG ortholog group

[Pathways]
* ABC transporters (map02010)

The ortholog described above: dipeptide transport system substrate-binding protein
KEGG ortholog K16199
Symbol: dppE

[Genes in model organisms]
* Bacillus subtilis subsp. subtilis 168: dppE
